Pathway figure: Diagram showing the hypothetical model for regulation of NCC phosphorylation in the DCT cell, and hence the level of transcellular NaCl flux
Paper: WNK signalling pathways in blood pressure regulation. Meena Murthy, et al. Cell Mol Life Sci. 2017;74(7):1261-1280. PMC5346417, Fig. 5
Candidate Homo sapiens genes, from OCR of the figure and alias matching: KCNJ10, WNK4, DCT

Caption: Diagram showing the hypothetical model for regulation of NCC phosphorylation in the DCT cell, and hence the level of transcellular NaCl flux. Activity in the WNK/SPAK/NCC pathway is directly regulated through the extracellular [K+], causing parallel changes to intracellular [Cl−] and WNK4 kinase activity
